(4E,9R,11R)-9,11-dihydroxy-27-(4-hydroxyphenyl)-4-methylheptacos-4-en-3-one (cpd33368) in ModelSEED biochemistry

formula C34H58O4, charge 0, mass 530.83; SMILES CCC(=O)/C(C)=C/CCC[C@@H](O)C[C@H](O)CCCCCCCCCCCCCCCCc1ccc(O)cc1; InChIKey OMFBGGYXLXMADG-HGQMJTFUSA-N

Synonyms: C34-phenolphthiodiolenone A

MetaCyc CPD-18656

Formed in:
- H+ + (4E)-9,11-dihydroxy-27-(4-hydroxyphenyl)-2,4-dimethyl-3-oxoheptacos-4-enoate => CO2 + (4E,9R,11R)-9,11-dihydroxy-27-(4-hydroxyphenyl)-4-methylheptacos-4-en-3-one (rxn42098)
Consumed in:
- NADPH + H+ + (4E,9R,11R)-9,11-dihydroxy-27-(4-hydroxyphenyl)-4-methylheptacos-4-en-3-one => NADP + (4S,9R,11R)-9,11-dihydroxy-27-(4-hydroxyphenyl)-4-methylheptacosan-3-one (rxn47045)